ACKR3
Organism: Homo sapiens
Identifier: P25106
Protein name: Atypical chemokine receptor 3

Regulation collected from pathway and interaction resources:
- CXCL11 (C-X-C motif chemokine 11) activates ACKR3 [CellChatDB, CellPhoneDB, CellTalkDB, Fantom5, Guide2Pharma, ICELLNET, Ramilowski2015, SIGNOR, connectomeDB2020, iTALK, scConnect; PMID 27875312, 20161793, 22633458, 24218476, 16940167, 29180449, 29386406]
- CXCL12 (Stromal cell-derived factor 1) activates ACKR3 [Baccin2019, CellChatDB, CellTalkDB, EMBRACE, Fantom5, Guide2Pharma, HINT, HPMR, ICELLNET, KEGG, Ramilowski2015, SIGNOR, STRING, connectomeDB2020, iTALK, scConnect; PMID 16107333, 20956518, 23396314, 35857509, 20161793, 22633458, 24218476]
- MIF (Macrophage migration inhibitory factor) acts on ACKR3 [CellChatDB, Cellinker; PMID 26175090, 29637711]
- ADM (Pro-adrenomedullin) acts on ACKR3 [Cellinker; PMID 29637711]
- CALCA (Calcitonin) acts on ACKR3 [Cellinker; PMID 15193773]
- CALCA (Calcitonin gene-related peptide 1) acts on ACKR3 [Cellinker; PMID 15193773]
- CD74 (HLA class II histocompatibility antigen gamma chain) acts on ACKR3 [Cellinker; PMID 29637711]
- HIC1 (Hypermethylated in cancer 1 protein) acts on ACKR3 [SPIKE; PMID 19525223]
- TFF3 (Trefoil factor 3) acts on ACKR3 [connectomeDB2020; PMID 26780310]
- Signalling regulators without a cited paper, each activates ACKR3: VIP [KEGG]
- HIC1 (Hypermethylated in cancer 1 protein) represses transcription of ACKR3 [ARACNe-GTEx, DoRothEA-A, ExTRI, GEREDB, PAZAR, SIGNOR, TRRUST, DoRothEA confidence A; PMID 19525223, 23340301]
- ARX (Homeobox protein ARX) induces transcription of ACKR3 [ExTRI, NTNU.Curated; PMID 22355284]
- Transcription factors without a cited paper, each regulates transcription of ACKR3: CTCF [ORegAnno, PAZAR, DoRothEA confidence A]

Intercellular roles and location: adhesion, cell adhesion, cell surface, extracellular, intracellular, plasma membrane, plasma membrane transmembrane, receptor, transmembrane